Transferred to 2.4.3.5
EC 2.4.99.5
Class: Transferases > Glycosyltransferases > Transferring other glycosyl groups

Comment
  Transferred entry: galactosyldiacylglycerol alpha-2,3-sialyltransferase. Now EC 2.4.3.5, galactosyldiacylglycerol alpha-2,3-sialyltransferase

History
  EC 2.4.99.5 created 1984, modified 1986, deleted 2022
